The African Swine Fever Virus (ASFV) Fusion Protein pE199L (ASFV-FP) Family (TC 1.G.23)
============================================================

Transporter Classification Database family. Class 1: Channels/Pores; subclass 1.G: Viral Fusion Pores.

The African Swine Fever Virus (ASFV) Fusion Protein pE199L (ASFV-FP) Family African Swine Fever Virus protein pE199L mediates virus entry by enabling membrane fusion and core penetration (Matamoros et al. 2020). ASFV is a complex nucleocytoplasmic large DNA virus (NCLDV) causing a lethal hemorrhagic disease that currently threatens the global pig industry. Despite its relevance in the infectious cycle, very little is known about the internalization of ASFV in the host cell. Matamoros et al. 2020 reported the characterization of ASFV protein pE199L, a cysteine-rich structural polypeptide with similarity to proteins A16, G9, and J5 of the entry fusion complex (EFC) of poxviruses. Like the corresponding poxviral proteins, pE199L localizes to the inner viral envelope and behaves as an integral transmembrane polypeptide with cytosolic intramolecular disulfide bonds. Using an ASFV recombinant that inducibly expresses the E199L gene, they found that pE199L is not required for virus assembly and egress or for virus-cell binding and endocytosis but is required for membrane fusion and core penetration. Similar results had been reported for ASFV protein pE248R, an inner membrane virion component related to the poxviral L1 and F9 EFC proteins. Thus, ASFV entry relies on a form of fusion machinery comprising proteins pE248R and pE199L that displays some similarities to the unconventional fusion apparatus of poxviruses (Matamoros et al. 2020).